TKL1 (SGD:S000006278)
GO-CAM causal activity model. Organism: Saccharomyces cerevisiae S288C.

Annotated activities:
- TKL1 acts in pentose-phosphate shunt [mutant phenotype: PMID 8299150]
- TKL1 has transketolase activity [mutant phenotype: PMID 8226984]
Other statements:
- TKL1 (located in cytoplasm) [curator inference: PMID 8299150]